Pathway figure: Diagram illustrates how herbal formulations and extracts derived from TCM exert potential effects on AD through modulation of the PI3K/AKT signaling pathway
Paper: Traditional Chinese Medicine-derived formulations and extracts modulating the PI3K/AKT pathway in Alzheimer’s disease. Lan Ma, et al. Front Pharmacol. 2025;16(NA). PMC11955602, F0
Possible Homo sapiens genes, matched automatically to the figure's text: BAD, BAX, PTEN, PDK1

Caption: The diagram illustrates how herbal formulations and extracts derived from TCM exert potential effects on AD through modulation of the PI3K/AKT signaling pathway. Various bioactive compounds present in these formulations and extracts have been reported to influence multiple pathological mechanisms associated with AD, including cell apoptosis, Tau protein phosphorylation, oxidative stress, inflammatory responses, and Aβ deposition.While these findings suggest a mechanistic basis for the potential effects of TCM-derived formulations and extracts in AD, further well-designed pharmacological and clinical studies are required to confirm their efficacy and elucidate their precise molecular targets
